Text mining of the figure suggests these Mus musculus genes: hs, sc, Vwf

Caption: Functions of the glycocalyx. (A) Role of the glycocalyx in adhesion of platelets and inflammatory cells such as leukocytes. Multiple endothelial glycoproteins such as selectins, integrins, and cell-adhesion molecules (VCAM-1) are docked within the glycocalyx. As such, the glycocalyx prevents their activation and thereby prevents inflammatory processes. (B) Process of releasing nitric oxide (NO) from the endothelium in response to shear stress. Shear stress is sensed by heparan sulfate, which is bound to glypican. Glypican then attaches to the transmembrane CD44. This mechanical signal in response to shear stress is translated into an intracellular signaling process resulting in the release of NO from endothelial caveolae. The released NO induces relaxation of vascular smooth muscle cells, resulting in vasodilatation. Moreover, superoxide dismutase is bound to heparan sulfate and can convert oxidative O2– into O2, thereby regulating the level of free radicals. (C) Role of the glycocalyx in maintenance of the BBB. Within cerebral microcirculation, the glycocalyx is also part of the blood-brain barrier (BBB). The BBB is further composed of tightly connected endothelial cells encapsulated by pericytes that are surrounded by astrocytic feet. At the luminal side of the endothelium, the glycocalyx layer prevents large molecules from passing the BBB. Since the glycocalyx is negatively charged, the BBB is not permeable to negatively charged cells such as platelets and red blood cells, or proteins like albumin. (D) Anti-coagulant function of the glycocalyx, as it docks anti-coagulant molecules like anti-thrombin, tissue factor pathway inhibitor and the von Willebrand factor (vWf). In states of increased shear stress, the vWf is elongated and able to bind platelets that in turn attach to the endothelium and initiate coagulation. AT, anti-thrombin; BBB, blood-brain barrier; ET, endothelin; GAG, glycosaminoglycan; HS, heparan sulfate; ICAM-1, inter-cellular cell-adhesion molecule 1; NO, nitric oxide; O2, oxygen, O2–, PG, proteoglycan; superoxide; RBC, red blood cell; VCAM-1, SC-1, syndecan-1; SOD, superoxide dismutase; vascular-cell adhesion molecule 1; vWF, von Willebrand factor. Image is created using BioRender.com.
Paper: The Role of the Glycocalyx in the Pathophysiology of Subarachnoid Hemorrhage-Induced Delayed Cerebral Ischemia. Hanna Schenck, et al. Front Cell Dev Biol. 2021;9:731641. PMC8446455, F1
Pathway figure: The Glycocalyx in the Pathophysiology of Subarachnoid Hemorrhage-Induced Delayed Cerebral Ischemia
